Effect of Exosomal lncRNA MALAT1/miR-370-3p/STAT3 Positive Feedback Loop on PI3K/Akt Pathway Mediating Cisplatin Resistance in Cervical Cancer Cells
Effect of Exosomal lncRNA MALAT1/miR-370-3p/STAT3 Positive Feedback Loop on PI3K/Akt Pathway Mediating Cisplatin Resistance in Cervical Cancer Cells. Yi Hu, et al. J Oncol. 2023;2023:6341011. PMC9925267, F8

Exosomal lncRNA MALAT1/miR-370-3p/STAT3 loop affected PI3K/AKT pathway mediated the cisplatin resistance of CC cells.

Candidate Homo sapiens genes, from OCR of the figure and alias matching: STAT3, PIK3CA, PIK3CB, PIK3CD, PIK3CG, PIK3R3, PIK3R4, PIK3R5, PIK3R6, PIK3R1, PIK3R2, AKT1, AKT2, AKT3
